# NEUROG1
Type: protein
Organism: Homo sapiens
Identifier: Q92886
Protein name: Neurogenin-1

Targets:
1. NEUROG1 up-regulates Neurogenesis (phenotype) (indirect). PMID 18400164
2. NEUROG1 increases the expression of NEUROD2 by transcriptional regulation. PMID 10814830